med27 (ZFIN:ZDB-GENE-040426-1601)
Organism: Danio rerio
Type: Gene Ontology causal activity model

Annotated activities:
- med27 acts causally upstream of or within camera-type eye development [mutant phenotype: PMID 16582438]
- med27 acts causally upstream of or within retinal cone cell development [mutant phenotype: PMID 16582438]